Organism: Homo sapiens

Regulation collected from pathway and interaction resources:
EIF5 (Eukaryotic translation initiation factor 5) activates [this gene product] [SIGNOR; PMID 30211544]
AR (Androgen receptor) regulates transcription of [this gene product] [HTRIdb; PMID 20610535]
ESR1 (Estrogen receptor) induces transcription of [this gene product] [ExTRI, NTNU.Curated; PMID 21180879]
NRF1 (Nuclear respiratory factor 1) induces transcription of [this gene product] [ExTRI, NTNU.Curated, ReMap, DoRothEA confidence D; PMID 10634932]
STAT3 (Signal transducer and activator of transcription 3) induces transcription of [this gene product] [TFactS; PMID 16293640]
Binding partners, no direction known: EIF1AX [HINT, HPRD, SPIKE; PMID 12514125, 35732735, 12569173, 16189514]

Intercellular roles and location: intracellular
SIGNOR pathways: Initiation of Translation

Target: EIF5B
Identifier: O60841
Protein name: Eukaryotic translation initiation factor 5B